glyoxylic acid
Mus musculus, Comparative Toxicogenomics Database, MeSH C031150

Glyoxylic acid results in increased expression of protein:
- Bax, Hmox1 (PMID 34333021)

Glyoxylic acid results in decreased expression of protein:
- Bcl2, Sirt1 (PMID 34333021)

Glyoxylic acid results in increased cleavage of protein:
- Casp3 (PMID 34333021)

Interactions in context:
- Resveratrol inhibits the reaction [glyoxylic acid results in increased expression of BAX protein] (PMID 34333021)
- Resveratrol inhibits the reaction [glyoxylic acid results in decreased expression of BCL2 protein] (PMID 34333021)
- Resveratrol inhibits the reaction [glyoxylic acid results in increased cleavage of CASP3 protein] (PMID 34333021)
- [1-Methyl-3-isobutylxanthine co-treated with Dexamethasone co-treated with INS protein] results in decreased abundance of glyoxylic acid analog (PMID 26820058)

Effects on cell and tissue processes:
- glyoxylic acid results in increased apoptotic process, in Kidney (PMID 34333021)
- Resveratrol inhibits the reaction [glyoxylic acid results in increased apoptotic process], in Kidney (PMID 34333021)
- glyoxylic acid affects creatinine metabolic process, in Serum (PMID 34333021)
- [glyoxylic acid affects creatinine metabolic process] which results in increased abundance of Creatinine, in Serum (PMID 34333021)
- Resveratrol inhibits the reaction [[glyoxylic acid affects creatinine metabolic process] which results in increased abundance of Creatinine], in Serum (PMID 34333021)
